EC 3.1.1.74: cutinase (BRENDA) (part 7 of 10)
Reaction: cutin + H2O = 2 cutin monomers

Protein in Monilinia fructicola: (Wint.) Honey [Wang 2000]; CUT1 (Q8TGB8) (enzyme precursor) [Wang 2002]; cut1 (Q2VF46) (gene cut1, the organism harbors four cutinases) [Chen 2013]
Natural substrates and products in Monilinia fructicola: cutin + H2O -> cutin monomers [Chen 2013]; cutinases are capable of catalyzing esterification and transesterification [Chen 2013]
Substrates and products in Monilinia fructicola: cutin + H2O -> ? [Wang 2000]; p-nitrophenylbutanoate + H2O -> p-nitrophenol + butanoate [Wang 2000, Wang 2002]; 4-nitrophenyl butyrate + H2O -> 4-nitrophenol + butyrate [Chen 2013]
Inhibitors (-) in Monilinia fructicola: 3-(4-mercaptobutylthio)-1,1,1-trifluoro-2-propanone [Wang 2000]; 3-n-octylthio-1,1,1-trifluoro-2-propanone [Wang 2000]
KM in Monilinia fructicola: 1.23 mM for p-nitrophenylbutanoate (36°C, wild-type) [Wang 2002]; 1.45 mM for p-nitrophenylbutanoate (36°C, mutant H173L) [Wang 2002]; 1.5 mM for p-nitrophenylbutanoate (36°C, mutant S103T) [Wang 2002]; 1.68 mM for p-nitrophenylbutanoate (36°C, mutant S103A) [Wang 2002]
kcat in Monilinia fructicola: 0.25 s-1 for p-nitrophenylbutanoate (36°C, mutant H173L) [Wang 2002]; 0.25 s-1 for p-nitrophenylbutanoate (36°C, mutant S103T) [Wang 2002]; 0.66 s-1 for p-nitrophenylbutanoate (36°C, wild-type) [Wang 2002]; 1.5 s-1 for p-nitrophenylbutanoate (36°C, mutant S103A) [Wang 2002]
Function in Monilinia fructicola: evolution (cutinases are serine hydrolases that belong to the alpha/beta-hydrolase superfamily, which is divided into 2 eukaryotic and one prokaryotic subgroup, phylogenetic tree, overview. They possess a classical Ser-His-Asp catalytic triad, in which the catalytic serine is exposed to solvent. Because cutinases lack the hydrophobic lid that covers the active site serine in true lipases, the cutinase active site is large enough to accommodate the high-molecular-weight substrate cutin, and some of them can also hydrolyse high-molecular-weight synthetic polyesters) [Chen 2013]; malfunction (specific inhibition of the enzyme blocks infectivity in several pathogen/host systems) [Chen 2013]; the enzyme possesses a classical Ser-His-Asp catalytic triad, in which the catalytic serine is exposed to solvent. Residues S103 and H173 from Monilinia fructicola cutinase play important roles in catalysis [Chen 2013]; physiological function (role of cutinase in the infection of plants by fungi. Fungal spores landing on the plant cuticle respond to cutin monomers by expressing cutinase) [Chen 2013]
Localisation in Monilinia fructicola: extracellular [Chen 2013]
Post-translational modification in Monilinia fructicola: sequence contains a 20 amino-acid secretory signal, one potential N-linked glycosilation site, a protein kinase C phosphorylation site, a lipase active serine and a cutinase active serine [Wang 2002]
Variants in Monilinia fructicola: H173L (36% of wild-type activity) [Wang 2002]; S103A (231% of wild-type activity) [Wang 2002]; S103T (38% of wild-type activity) [Wang 2002]; H137L (site-directed mutageneis, the mutant exhibits a slightly increased Km value with the soluble substrate 4-nitrophenyl butyrate compared to the wild-type enzyme) [Chen 2013]; S103A (site-directed mutageneis, the mutant exhibits a slightly increased Km value and a 2.3fold higher kcat with the soluble substrate 4-nitrophenyl butyrate compared to the wild-type enzyme) [Chen 2013]; S103T (site-directed mutageneis, the mutant exhibits a slightly increased Km valuet with the soluble substrate 4-nitrophenyl butyrate compared to the wild-type enzyme) [Chen 2013]
Subunits in Monilinia fructicola: x * 18600, protein bands of 18600 Da and 20800 Da show cutinase activity [Wang 2000]; x * 20800, protein bands of 18600 Da and 20800 Da show cutinase activity [Wang 2000]; x * 20227, precursor protein, x * 18134, mature form, calculated [Wang 2002]
Molecular weight in Monilinia fructicola: 18600 Da (x * 18600, protein bands of 18600 Da and 20800 Da show cutinase activity) [Wang 2000]; 20800 Da (x * 20800, protein bands of 18600 Da and 20800 Da show cutinase activity) [Wang 2000]; 18134 Da (x * 20227, precursor protein, x * 18134, mature form, calculated) [Wang 2002]; 20227 Da (x * 20227, precursor protein, x * 18134, mature form, calculated) [Wang 2002]
pI in Monilinia fructicola: 8.2 (mature form, calculated) [Wang 2002]; 8.4 (precursor protein, calculated) [Wang 2002]
Purification in Monilinia fructicola: affinity purification [Wang 2000]; His-tagged protein, expressed in Pichia pastoris [Wang 2002]

Protein in Aspergillus niger: gene An09g00790, the organism harbors five cutinases [Chen 2013]; gene anig5 [Nyyssoelae 2013]; A0A0F6TMI2 (isoform Cut2) [Ahmed Al-Tammar 2016]
Natural substrates and products in Aspergillus niger: cutin + H2O -> cutin monomers [Chen 2013]; cutinases are capable of catalyzing esterification and transesterification [Chen 2013]; cutin + H2O -> 16-hydroxyhexadecanoic acid + 10,16-dihydroxyhexadecanoic acid + 9,10,18-trihydroxyoctadecanoic acid (hydrolysis of tritiated apple cutin, and GC-MS analysis of the hydrolysis products, overview; product: major apple cutin monomers released by the action of cutinases, but no formation of 18-hydroxyoctadeca-9-enoic acid and 18-hydroxyoctadeca-9,12-dienoic acid) [Nyyssoelae 2013]; poly(caprolactone) + H2O -> ? [Nyyssoelae 2013]
Substrates and products in Aspergillus niger: 4-nitrophenyl butyrate + H2O -> 4-nitrophenol + butyrate [Nyyssoelae 2013]; 4-nitrophenyl butanoate + H2O -> 4-nitrophenol + butanoate [Ahmed Al-Tammar 2016]; poly(caprolactone) + H2O -> ? [Ahmed Al-Tammar 2016]; polyethylene terephthalate + H2O -> ? [Ahmed Al-Tammar 2016]
Inhibitors (-) in Aspergillus niger: not inhibitory: dithiothreitol, EDTA, urea [Ahmed Al-Tammar 2016]; PMSF (1 mM, less than 20% residual activity) [Ahmed Al-Tammar 2016]; SDS (1 mM, less than 5% residual activity) [Ahmed Al-Tammar 2016]
Function in Aspergillus niger: evolution (cutinases are serine hydrolases that belong to the alpha/beta-hydrolase superfamily, which is divided into 2 eukaryotic and one prokaryotic subgroup, phylogenetic tree, overview. They possess a classical Ser-His-Asp catalytic triad, in which the catalytic serine is exposed to solvent. Because cutinases lack the hydrophobic lid that covers the active site serine in true lipases, the cutinase active site is large enough to accommodate the high-molecular-weight substrate cutin, and some of them can also hydrolyse high-molecular-weight synthetic polyesters) [Chen 2013]; malfunction (specific inhibition of the enzyme blocks infectivity in several pathogen/host systems) [Chen 2013]; the enzyme possesses a classical Ser-His-Asp catalytic triad, in which the catalytic serine is exposed to solvent [Chen 2013]; physiological function (role of cutinase in the infection of plants by fungi. Fungal spores landing on the plant cuticle respond to cutin monomers by expressing cutinase) [Chen 2013]; enzyme homology modeling [Nyyssoelae 2013]
Localisation in Aspergillus niger: extracellular [Chen 2013, Nyyssoelae 2013]
Source tissue in Aspergillus niger: cultures are grown on agar plates at pH 4.0 with the cutinase model substrate polycaprolactone as a carbon source [Nyyssoelae 2013]
Post-translational modification in Aspergillus niger: glycoprotein (the enzyme has six putative glycosylation sites) [Nyyssoelae 2013]
Subunits in Aspergillus niger: x * 22800, about, sequence calculation, x * 25000-35000, glycosylated recombinant enzyme, SDS-PAGE [Nyyssoelae 2013]; x * 2767, calculated from sequence, x * 40000, SDS-PAGE [Ahmed Al-Tammar 2016]
Molecular weight in Aspergillus niger: 22800 Da (x * 22800, about, sequence calculation, x * 25000-35000, glycosylated recombinant enzyme, SDS-PAGE) [Nyyssoelae 2013]
pH optimum in Aspergillus niger: 5-6.5 (broad optimum) [Nyyssoelae 2013]; 5-6 [Ahmed Al-Tammar 2016]
pH range in Aspergillus niger: 3.5-7.5 (activity range, no activity at pH 8.0 and pH 2.0) [Nyyssoelae 2013]
Temperature optimum in Aspergillus niger: 40 °C (assay at) [Nyyssoelae 2013]; 40 °C [Ahmed Al-Tammar 2016]
pI in Aspergillus niger: 4.7 (calculated from sequence) [Ahmed Al-Tammar 2016]
pH stability in Aspergillus niger: 3-6 (purified recombinant enzyme, 40°C, 24 h, completely stable at) [Nyyssoelae 2013]; 7 (purified recombinant enzyme, 40°C, 24 h, loss of 70% activity) [Nyyssoelae 2013]; 2-10 (1 h, more than 60% residual activity) [Ahmed Al-Tammar 2016]
Thermal stability in Aspergillus niger: 40 °C (purified recombinant enzyme, pH 3.0-6.0, 24 h, completely stable at) [Nyyssoelae 2013]; 40 °C (1 h, more than 80% residual activity) [Ahmed Al-Tammar 2016]; 50 °C (1 h, 40% residual activity) [Ahmed Al-Tammar 2016]
Cloning in Aspergillus niger: codon optimized cutinase gene anig5, subcloning of C-terminally His-tagged enzyme in Escherichia coli strain XL1-Blue and recombinant expression in Pichia pastoris after selection from 38 strains for production, screening and pH-Profiling of the cutinase activities of the culture supernatants, overview [Nyyssoelae 2013]; expression in Pichia pastoris [Ahmed Al-Tammar 2016]
Application in Aspergillus niger: degradation (enzyme is able to modify the surface of the polycaprolactone and polyethylene terephthalate synthetic polyesters) [Ahmed Al-Tammar 2016]
Names used in Aspergillus niger: acidic cutinase [Nyyssoelae 2013]

Protein in Thermothielavioides terrestris: studied in [Chen 2013, Shirke 2016a, Xu 2015]
Natural substrates and products in Thermothielavioides terrestris: cutin + H2O -> cutin monomers [Chen 2013]; cutinases are capable of catalyzing esterification and transesterification [Chen 2013]
Substrates and products in Thermothielavioides terrestris: 4-nitrophenyl butanoate + H2O -> 4-nitrophenol + butanoate [Shirke 2016a, Xu 2015]; poly(caprolactone) + H2O -> ? [Shirke 2016a]; 4-nitrophenyl acetate + H2O -> 4-nitrophenol + acetate [Xu 2015]; 4-nitrophenyl caproate + H2O -> 4-nitrophenol + caproate [Xu 2015]; butanol + butanoate -> butyl butanoate + H2O [Xu 2015]; tributyrin + H2O -> ? [Xu 2015]; tricaproin + H2O -> ? [Xu 2015]
KM in Thermothielavioides terrestris: 0.88 mM for 4-nitrophenyl caproate (pH 4.0, 50°C) [Xu 2015]; 1.1 mM for 4-nitrophenyl butanoate (pH 4.0, 50°C) [Xu 2015]; 8.3 mM for 4-nitrophenyl acetate (pH 4.0, 50°C) [Xu 2015]
kcat in Thermothielavioides terrestris: 0.58 s-1 for 4-nitrophenyl acetate (pH 4.0, 50°C) [Xu 2015]; 0.61 s-1 for 4-nitrophenyl caproate (pH 4.0, 50°C) [Xu 2015]; 0.85 s-1 for 4-nitrophenyl butanoate (pH 4.0, 50°C) [Xu 2015]
kcat/KM in Thermothielavioides terrestris: 0.07 mM-1 s-1 for 4-nitrophenyl acetate (pH 4.0, 50°C) [Xu 2015]; 0.68 mM-1 s-1 for 4-nitrophenyl caproate (pH 4.0, 50°C) [Xu 2015]; 0.77 mM-1 s-1 for 4-nitrophenyl butanoate (pH 4.0, 50°C) [Xu 2015]
Specific activity in Thermothielavioides terrestris: 983 µmol/min/mg (substrate 4-nitrophenyl butanoate, pH 4.0, 50°C) [Xu 2015]
Function in Thermothielavioides terrestris: evolution (cutinases are serine hydrolases that belong to the alpha/beta-hydrolase superfamily, which is divided into 2 eukaryotic and one prokaryotic subgroup, phylogenetic tree, overview. They possess a classical Ser-His-Asp catalytic triad, in which the catalytic serine is exposed to solvent. Because cutinases lack the hydrophobic lid that covers the active site serine in true lipases, the cutinase active site is large enough to accommodate the high-molecular-weight substrate cutin, and some of them can also hydrolyse high-molecular-weight synthetic polyesters) [Chen 2013]; malfunction (specific inhibition of the enzyme blocks infectivity in several pathogen/host systems) [Chen 2013]; the enzyme possesses a classical Ser-His-Asp catalytic triad, in which the catalytic serine is exposed to solvent [Chen 2013]; physiological function (role of cutinase in the infection of plants by fungi. Fungal spores landing on the plant cuticle respond to cutin monomers by expressing cutinase) [Chen 2013]
Localisation in Thermothielavioides terrestris: extracellular [Chen 2013]
Post-translational modification in Thermothielavioides terrestris: glycoprotein (two putative glycosylation sites are predicted from sequence, complete deglycosylation by PNGaseF) [Shirke 2016a]
Subunits in Thermothielavioides terrestris: monomer (1 * 27300, SDS-PAGE) [Xu 2015]
Molecular weight in Thermothielavioides terrestris: 27900 Da (gel filtration) [Xu 2015]
pH optimum in Thermothielavioides terrestris: 5 (substrate poly(caprolactone) , recombinant glycosylated enzyme) [Shirke 2016a]; 5-8 (broad, substrate 4-nitrophenyl butanoate) [Shirke 2016a]; 4 [Xu 2015]
Temperature optimum in Thermothielavioides terrestris: 55 °C [Xu 2015]
Temperature range in Thermothielavioides terrestris: more than 30% residual activity [Xu 2015]
pH stability in Thermothielavioides terrestris: 2.5-10.5 [Xu 2015]
Thermal stability in Thermothielavioides terrestris: 64 °C (melting temperature, unglycosylated recombinant protein) [Shirke 2016a]; 67 °C (melting temperature, glycosylated recombinant protein) [Shirke 2016a]; 65 °C (stable up to) [Xu 2015]
Crystal structure in Thermothielavioides terrestris: homology modeling of structure [Shirke 2016a]
Cloning in Thermothielavioides terrestris: expression in Komagataella pastoris and Saccharomyces cerevisiae [Shirke 2016a]
Application in Thermothielavioides terrestris: synthesis (the cutinase exhibits strong synthetic activity for butyl butanoate in non-aqueous environment,under the optimized reaction conditions esterification efficiency of 95% is observed) [Xu 2015]
Names used in Thermothielavioides terrestris: CutB [Xu 2015]

Protein in Trichoderma harzianum: cut1 (A8QPD8) (T34) [Rubio 2008]
Substrates and products in Trichoderma harzianum: 4-nitrophenyl acetate + H2O -> 4-nitrophenol + acetate [Rubio 2008]; 4-nitrophenyl butyrate + H2O -> 4-nitrophenol + butyrate [Rubio 2008]; 4-nitrophenyl palmitate + H2O -> 4-nitrophenol + palmitate [Rubio 2008]; 4-nitrophenyl valerate + H2O -> 4-nitrophenol + pentanoate [Rubio 2008]; cutin + H2O -> cutin monomers [Rubio 2008]; p-nitrophenyl valerate + H2O -> p-nitrophenol + pentanoate [Rubio 2008]
Activators (+) in Trichoderma harzianum: 16-hydroxyhexadecanoic acid (is strongly induced in vitro by cutin monomer 16-hydroxyhexadecanoic acid) [Rubio 2008]; olive oil (Thcut1 mRNA is strongly induced in vitro by olive oil) [Rubio 2008]
Inhibitors (-) in Trichoderma harzianum: D-glucose (Thcut1 mRNA is repressed by glucose) [Rubio 2008]
KM in Trichoderma harzianum: 0.085 mM for p-nitrophenyl palmitate [Rubio 2008]; 0.33 mM for p-nitrophenyl acetate [Rubio 2008]; 0.57 mM for p-nitrophenyl butyrate [Rubio 2008]; 0.82 mM for p-nitrophenyl valerate [Rubio 2008]
Specific activity in Trichoderma harzianum: 0.004 µmol/min/mg (4-nitrophenyl palmitate, esterase activity of the recombinant THCUT1 protein against different chromogenic substrates) [Rubio 2008]; 0.12 µmol/min/mg (in 1% olive oil, esterase activity values decreased after 4 h of incubation and are 1.8, 1.1, and 0.12 micromol/min/mg against 4-nitrophenyl palmitate, at 4, 8 and 24 h) [Rubio 2008]; 0.25 µmol/min/mg (4 h cultures against 4-nitrophenyl palmitate) [Rubio 2008]; 0.4 µmol/min/mg (4-nitrophenyl valerate, esterase activity of the recombinant THCUT1 protein against different chromogenic substrates) [Rubio 2008]; 0.74 µmol/min/mg (4-nitrophenyl butyrate, esterase activity of the recombinant THCUT1 protein against different chromogenic substrates) [Rubio 2008]; 0.85 µmol/min/mg (in 1% olive oil, esterase activity values decreased after 4 h of incubation and are 11.4, 5.4, and 0.85 micromol/min/mg against 4-nitrophenyl butyrate, at 4, 8 and 24 h) [Rubio 2008]; 1.1 µmol/min/mg (in 1% olive oil, esterase activity values decreased after 4 h of incubation and are 1.8, 1.1, and 0.12 micromol/min/mg against 4-nitrophenyl palmitate, at 4, 8 and 24 h) [Rubio 2008]; 1.2 µmol/min/mg (supernatant from 8 h culture on 0.2% cutin monomer 16-hydroxy-hexadecanoic acid shows slightly higher values against 4-nitrophenyl palmitate) [Rubio 2008]; 1.3 µmol/min/mg (supernatant from 8 h culture on 0.05% cutin monomer 16-hydroxy-hexadecanoic acid shows slightly higher values against 4-nitrophenyl palmitate) [Rubio 2008]; 1.8 µmol/min/mg (in 1% olive oil, esterase activity values decreased after 4 h of incubation and are 1.8, 1.1, and 0.12 micromol/min/mg against 4-nitrophenyl palmitate, at 4, 8 and 24 h) [Rubio 2008]; 2.84 µmol/min/mg (4-nitrophenyl acetate, esterase activity of the recombinant THCUT1 protein against different chromogenic substrates) [Rubio 2008]; 4.2 µmol/min/mg (4 h cultures against 4-nitrophenyl butyrate (6.6 and 4.2 micromol/min/mg)) [Rubio 2008]; 5.4 µmol/min/mg (in 1% olive oil, esterase activity values decreased after 4 h of incubation and are 11.4, 5.4, and 0.85 micromol/min/mg against 4-nitrophenyl butyrate, at 4, 8 and 24 h) [Rubio 2008]; 6.6 µmol/min/mg (4 h cultures against 4-nitrophenyl butyrate (6.6 and 4.2 micromol/min/mg)) [Rubio 2008]; 7.5 µmol/min/mg (supernatant from 8 h culture on 0.2% cutin monomer 16-hydroxy-hexadecanoic acid shows higher activity values against 4-nitrophenyl butyrate) [Rubio 2008]; 9.8 µmol/min/mg (supernatant from 8 h culture on 0.05% cutin monomer 16-hydroxy-hexadecanoic acid shows higher activity values against 4-nitrophenyl butyrate) [Rubio 2008]
Specific activity in Trichoderma harzianum: 11.4 µmol/min/mg (in 1% olive oil, esterase activity values decreased after 4 h of incubation and are 11.4, 5.4, and 0.85 micromol/min/mg against 4-nitrophenyl butyrate, at 4, 8 and 24 h) [Rubio 2008]
Localisation in Trichoderma harzianum: extracellular [Rubio 2008]
Molecular weight in Trichoderma harzianum: 29000 Da (SDS-PAGE) [Rubio 2008]
Cloning in Trichoderma harzianum: expressed in Pichia pastoris [Rubio 2008]
Names used in Trichoderma harzianum: cutinase [Rubio 2008]; Thcut1 [Rubio 2008]; THCUT1 protein [Rubio 2008]

Protein in Sirococcus conigenus: S4VCH4 (gene ScCut1) [Nyyssoelae 2014]
Natural substrates and products in Sirococcus conigenus: cutin + H2O -> cutin monomers [Nyyssoelae 2014]
Substrates and products in Sirococcus conigenus: 4-nitrophenyl acetate + H2O -> 4-nitrophenol + acetate (high activity) [Nyyssoelae 2014]; 4-nitrophenyl butyrate + H2O -> 4-nitrophenol + butyrate [Nyyssoelae 2014]; 4-nitrophenyl hexanoate + H2O -> 4-nitrophenol + hexanoate [Nyyssoelae 2014]; 4-nitrophenyl propionate + H2O -> 4-nitrophenol + propionate (high activity) [Nyyssoelae 2014]; 4-nitrophenyl valerate + H2O -> 4-nitrophenol + valerate [Nyyssoelae 2014]; birch bark suberin + H2O -> ? [Nyyssoelae 2014]; the enzyme prefers shorter (C2 to C3) fatty acid esters of 4-nitrophenol to longer ones, no or poor activity with 4-nitrophenyl esters substrates of C10-C18, overview. The enzyme also shows lipase activity with olive oil as substrate [Nyyssoelae 2014]; tritiated apple cutin + H2O -> ? [Nyyssoelae 2014]
Metals and ions in Sirococcus conigenus: incubating the enzyme with 5 mM CaCl2, CoCl2, CuSO4, EDTA, FeCl2, MgCl2, MnCl2, Ni(NO3)2, ZnCl2, or 10 mM dithiothreitol has no significant effect on the 4-nitrophenyl butyrate hydrolysis activity [Nyyssoelae 2014]
KM in Sirococcus conigenus: 1.67 mM for 4-nitrophenyl butyrate (pH 4.5, 25°C, recombinant enzyme) [Nyyssoelae 2014]
Function in Sirococcus conigenus: evolution (the enzyme contains the conserved motif G-Y-S-Q-G surrounding the active site serine as well as the aspartic acid and histidine residues of the cutinase active site) [Nyyssoelae 2014]
Localisation in Sirococcus conigenus: extracellular [Nyyssoelae 2014]
Post-translational modification in Sirococcus conigenus: no glycoprotein (the enzyme contains no N- or O-glycosylation sites) [Nyyssoelae 2014]
Variants in Sirococcus conigenus: generation of codon-optimized enzyme for expression in Pichia pastoris [Nyyssoelae 2014]
pH optimum in Sirococcus conigenus: 4.1-4.6 (substrate tritiated cutin, recombinant enzyme) [Nyyssoelae 2014]; 4.7-5.2 (substrate 4-nitrophenyl butyrate, recombinant enzyme) [Nyyssoelae 2014]
pH range in Sirococcus conigenus: 3-7.5 (the enzyme is active over a broad pH range, 25% of maximal activity at pH 3.0) [Nyyssoelae 2014]
Temperature optimum in Sirococcus conigenus: 25 °C (assay at, 4-nitrophenyl ester substrates) [Nyyssoelae 2014]; 40 °C (assay at, tritiated cutin substrate) [Nyyssoelae 2014]
Thermal stability in Sirococcus conigenus: 4-25 °C (purified recombinant enzyme, pH 4.5, completely stable at) [Nyyssoelae 2014]; 42 °C (purified recombinant enzyme, pH 4.5, half-life is 46-76 h) [Nyyssoelae 2014]; 55 °C (purified recombinant enzyme, pH 4.5, half-life is 40 min) [Nyyssoelae 2014]; 65 °C (purified recombinant enzyme, pH 4.5, half-life is 30 min) [Nyyssoelae 2014]; 80 °C (denaturation of recombinant enzyme by heating the protein sample to 80 °C is to a great extent reversible) [Nyyssoelae 2014]; 85 °C (purified recombinant enzyme, pH 4.5, half-life is 24 min) [Nyyssoelae 2014]
Cloning in Sirococcus conigenus: gene ScCut1, DNA and amino acid sequence determination and analysis, sequence comparisons, recombinant of C-terminally His-tagged codon-optimized enzyme expression in Pichia pastoris strain X-33, subcloning in Escherichia coli [Nyyssoelae 2014]
Purification in Sirococcus conigenus: recombinant C-terminally His-tagged enzyme from Pichia pastoris by nickel affinity chromatography [Nyyssoelae 2014]
Names used in Sirococcus conigenus: acidic cutinase [Nyyssoelae 2014]

Protein in Malbranchea cinnamomea: A0A1S6YJF3 [Duan 2017]
Substrates and products in Malbranchea cinnamomea: 4-nitrophenyl butanoate + H2O -> 4-nitrophenol + butanoate [Duan 2017]; 4-nitrophenyl hexanoate + H2O -> 4-nitrophenol + hexanoate [Duan 2017]; 4-nitrophenyl myristate + H2O -> 4-nitrophenol + myristate [Duan 2017]; butanol + butanoate -> butyl butanoate + H2O [Duan 2017]; cutin + H2O -> cutin monomers [Duan 2017]; poly(butylene succinaste) + H2O -> ? [Duan 2017]; poly(caprolactone) + H2O -> ? [Duan 2017]; tributyrin + H2O -> ? [Duan 2017]
Activators (+) in Malbranchea cinnamomea: SDS (5%, 131% of initial activity) [Duan 2017]; Triton X-100 (5%, 190% of initial activity) [Duan 2017]; Tween 20 (5%, 118% of initial activity) [Duan 2017]; Tween 40 (5%, 139.7% of initial activity) [Duan 2017]; Tween 60 (5%, 139.5% of initial activity) [Duan 2017]; Tween 80 (5%, 141.9% of initial activity) [Duan 2017]
Specific activity in Malbranchea cinnamomea: 1148 µmol/min/mg (pH 8.0, 50°C, substrate 4-nitrophenyl butanoate) [Duan 2017]
Subunits in Malbranchea cinnamomea: x * 21180, calculated from sequence [Duan 2017]
pH optimum in Malbranchea cinnamomea: 8 [Duan 2017]
Temperature optimum in Malbranchea cinnamomea: 45 °C [Duan 2017]
pI in Malbranchea cinnamomea: 5.2 (calculated from sequence) [Duan 2017]
pH stability in Malbranchea cinnamomea: 3-10.5 [Duan 2017]
Thermal stability in Malbranchea cinnamomea: 75 °C (stable up to) [Duan 2017]
Organic solvents in Malbranchea cinnamomea: acetonitrile (30%, 93.1% residual activity) [Duan 2017]; dimethyl sulfoxide (30%, 80.9% residual activity) [Duan 2017]; Ethanol (30%, 72.8 % residual activity) [Duan 2017]; hexane (30%, 97.7% residual activity) [Duan 2017]; Methanol (30%, 80% residual activity) [Duan 2017]
Crystal structure in Malbranchea cinnamomea: structure at 1.76 A resolution in space group P21221 [Duan 2017]
Cloning in Malbranchea cinnamomea: expression in Pichia pastoris [Duan 2017]
Application in Malbranchea cinnamomea: synthesis (enzyme synthesizes butyl butanoate with a maximum esterification efficiency of 96.9% at 4 h) [Duan 2017]

Protein in Thermobifida alba: E9LVH7 (Cut1; gene cut1, the organism harbors two cutinases) [Chen 2013]; E9LVH7 [Danso 2018]; est1 (D4Q9N1) (isoform Est1) [Thumarat 2015]
Natural substrates and products in Thermobifida alba: cutin + H2O -> cutin monomers (cutinases perform their catalysis in two discrete steps, with a covalent intermediate that links the catalytic serine to the carbonyl group of the ester being hydrolyzed) [Chen 2013]; cutinases are capable of catalyzing esterification and transesterification [Chen 2013]
Substrates and products in Thermobifida alba: 4-nitrophenyl acetate + H2O -> 4-nitrophenol + acetate [Chen 2013]; cutin + H2O -> cutin monomers [Chen 2013]; the enzyme hydrolyzes synthetic polyesters, including Ecoflex, poly(caprolactone), poly(butylene succinate-coadipate), poly(butylene succinate), poly(L-lactic acid) and poly(D-lactic acid), but not poly(3-hydroxybutyric acid) [Chen 2013]; 4-nitrophenyl butanoate + H2O -> 4-nitrophenol + butanoate [Thumarat 2015]
Metals and ions in Thermobifida alba: Ca2+ (300 mM, about 4fold increase in specific activity. Presence of Ca2+ does not affect the secondary structure of Est1) [Thumarat 2015]
Inhibitors (-) in Thermobifida alba: not inhibitory: EDTA up to 10 mM [Thumarat 2015]
KM in Thermobifida alba: 0.213 mM for 4-nitrophenyl acetate (pH and temperature not specified in the publication) [Chen 2013]
kcat in Thermobifida alba: 2.72 s-1 for 4-nitrophenyl acetate (pH and temperature not specified in the publication) [Chen 2013]
Specific activity in Thermobifida alba: 3.88 µmol/min/mg (wild-type, pH 7, 37°C) [Thumarat 2015]; 14.5 µmol/min/mg (wild-type, presence of 300 mM Ca2+, pH 7.0, 37°C) [Thumarat 2015]; 277 µmol/min/mg (mutant A68V/T253P, pH 7, 37°C) [Thumarat 2015]; 833 µmol/min/mg (mutant A68V/T253P, presence of 300 mM Ca2+, pH 7.0, 37°C) [Thumarat 2015]
Function in Thermobifida alba: evolution (cutinases are serine hydrolases that belong to the alpha/beta-hydrolase superfamily, which is divided into 2 eukaryotic and one prokaryotic subgroup, phylogenetic tree, overview. They possess a classical Ser-His-Asp catalytic triad, in which the catalytic serine is exposed to solvent. Because cutinases lack the hydrophobic lid that covers the active site serine in true lipases, the cutinase active site is large enough to accommodate the high-molecular-weight substrate cutin, and some of them can also hydrolyse high-molecular-weight synthetic polyesters. The cutinase from Thermobifida alba also adopts an alpha/beta fold, but it is larger than the ones from other family members. It contains nine sheets at the heart of the protein, two of which are antiparallel, rather than the five parallel sheets present in the fungal enzymes) [Chen 2013]; the enzyme possesses a classical Ser-His-Asp catalytic triad, in which the catalytic serine is exposed to solvent, the catalytic triad, formed by S169, H247, and D215, and key residues in the oxyanion hole, M179 and Y99, active site structure, overview [Chen 2013]; a search algorithm that allows the in silico identification of PET hydrolase gene candidates from genomes and metagenomes is developed. 504 novel possible enzyme candidates in the UniProtKB and nonredundant RefSeq databases and the metagenomic database available in the NCBI database are identified [Danso 2018]
Localisation in Thermobifida alba: extracellular [Chen 2013]
Variants in Thermobifida alba: A68V/T253P (increase in both activity and thermostabililty, stable for 1 h below 60°C. Mutant is able to degrade various aliphatic and aliphatic coaromatic polyesters and hydrophilizes an amorphous PET film) [Thumarat 2015]
Thermal stability in Thermobifida alba: 50 °C (1 h, 70% residual activity, wild-type. In presence of 300 mM Ca2+, no loss of activity for 20 h) [Thumarat 2015]; 79 °C (melting temperature, mutants A68V/T253P, A68V/T253P/M259K, presence of Ca2+) [Thumarat 2015]
Crystal structure in Thermobifida alba: PDB ID: 3VIS, X-ray diffraction structure determination at 1.76 A resolution [Chen 2013]
Purification in Thermobifida alba: recombinant enzyme [Thumarat 2015]
Names used in Thermobifida alba: cutinase 1 [Chen 2013]; Cut1 [Danso 2018]

Protein in Botrytis cinerea: Pser.: Fr. [Gindro 1999]; studied in [Skamnioti 2008]; cutA (Q00298) (Cut1; gene cutA, the organism harbors one cutinase) [Chen 2013]
Natural substrates and products in Botrytis cinerea: constitutive enzyme [Gindro 1999]; cutin + H2O -> cutin monomers [Chen 2013]; cutinases are capable of catalyzing esterification and transesterification [Chen 2013]
Substrates and products in Botrytis cinerea: cutin + H2O -> ? [Gindro 1999]; four cysteine residues pivotal to the formation of the two disulphide bridges and a highly conserved cut-1 motif (GYSQG) surrounding a cutinase active serine, but a less precise cut-2 motif, DxVCxG(ST)-(LIVMF)(3)-x(3)H, which carries the aspartate and histidine residues of the active site [Skamnioti 2008]
Function in Botrytis cinerea: physiological function (the organism contains 11 cutinases, despite the 3-4% repetitive DNA content and the repeat induced point mutation-based elimination of transposable elements) [Skamnioti 2008]; evolution (cutinases are serine hydrolases that belong to the alpha/beta-hydrolase superfamily, which is divided into 2 eukaryotic and one prokaryotic subgroup, phylogenetic tree, overview. They possess a classical Ser-His-Asp catalytic triad, in which the catalytic serine is exposed to solvent. Because cutinases lack the hydrophobic lid that covers the active site serine in true lipases, the cutinase active site is large enough to accommodate the high-molecular-weight substrate cutin, and some of them can also hydrolyse high-molecular-weight synthetic polyesters) [Chen 2013]; malfunction (specific inhibition of the enzyme blocks infectivity in several pathogen/host systems) [Chen 2013]; the enzyme possesses a classical Ser-His-Asp catalytic triad, in which the catalytic serine is exposed to solvent [Chen 2013]; physiological function (role of cutinase in the infection of plants by fungi. Fungal spores landing on the plant cuticle respond to cutin monomers by expressing cutinase) [Chen 2013]
Localisation in Botrytis cinerea: cell wall (110000 Da enzyme) [Gindro 1999]; cytoplasm (40800 Da enzyme) [Gindro 1999]; membrane (110000 Da enzyme, bound to membrane or cell wall) [Gindro 1999]; extracellular [Chen 2013]
Source tissue in Botrytis cinerea: conidium [Gindro 1999]; conidium (ungerminated) [Chen 2013]
Subunits in Botrytis cinerea: x * 40800, soluble enzyme, SDS-PAGE [Gindro 1999]; x * 110000, enzyme from cell wall or membrane, SDS-PAGE [Gindro 1999]; x * 38700, calculated from sequence [Skamnioti 2008]
Molecular weight in Botrytis cinerea: 40800 Da (x * 40800, soluble enzyme, SDS-PAGE) [Gindro 1999]; 110000 Da (x * 110000, enzyme from cell wall or membrane, SDS-PAGE) [Gindro 1999]; 38700 Da (sequence analysis) [Skamnioti 2008]
Names used in Botrytis cinerea: cutinase [Skamnioti 2008]; Cut1 [Chen 2013]

References:
[Gindro 1999] Gindro, K.; Pezet, R. Purification and characterization of a 40.8-kDa cutinase in ungerminated conidia of Botrytis cinerea Pers.: Fr. (1999), FEMS Microbiol. Lett., 171, 239-243.
[Wang 2000] Wang, G.Y.; Michailides, T.J.; Hammock, B.D.; Lee, Y.M.; Bostock, R.M. Affinity purification and characterization of a cutinase from the fungal plant pathogen Monilinia fructicola (Wint.) Honey (2000), Arch. Biochem. Biophys., 382, 31-38.
[Wang 2002] Wang, G.Y.; Michailides, T.J.; Hammock, B.D.; Lee, Y.M.; Bostock, R.M. Molecular cloning, characterization, and expression of a redox-responsive cutinase from Monilinia fructicola (Wint.) Honey (2002), Fungal Genet. Biol., 35, 261-276.
[Rubio 2008] Rubio, M.B.; Cardoza, R.E.; Hermosa, R.; Gutierrez, S.; Monte, E. Cloning and characterization of the Thcut1 gene encoding a cutinase of Trichoderma harzianum T34 (2008), Curr. Genet., 54, 301-312.
[Skamnioti 2008] Skamnioti, P.; Furlong, R.; Gurr, S. Evolutionary history of the ancient cutinase family in five filamentous Ascomycetes reveals differential gene duplications and losses and in Magnaporthe grisea shows evidence of sub- and neo-functionalization (2008), New Phytol., 180, 711-721.
[Nyyssoelae 2014] Nyyssoelae, A.; Pihlajaniemi, V.; Haekkinen, M.; Kontkanen, H.; Saloheimo, M.; Nakari-Setaelae, T. Cloning and characterization of a novel acidic cutinase from Sirococcus conigenus (2014), Appl. Microbiol. Biotechnol., 98, 3639-3650.
[Chen 2013] Chen, S.; Su, L.; Chen, J.; Wu, J. Cutinase: characteristics, preparation, and application (2013), Biotechnol. Adv., 31, 1754-1767.
[Nyyssoelae 2013] Nyyssoelae, A.; Pihlajaniemi, V.; Jaervinen, R.; Mikander, S.; Kontkanen, H.; Kruus, K.; Kallio, H.; Buchert, J. Screening of microbes for novel acidic cutinases and cloning and expression of an acidic cutinase from Aspergillus niger CBS 513.88 (2013), Enzyme Microb. Technol., 52, 272-278.
[Danso 2018] Danso, D.; Schmeisser, C.; Chow, J.; Zimmermann, W.; Wei, R.; Leggewie, C.; Li, X.; Hazen, T.; Streit, W.R. New insights into the function and global distribution of polyethylene terephthalate (PET)-degrading bacteria and enzymes in marine and terrestrial metagenomes (2018), Appl. Environ. Microbiol., 84, e02773-17 .
[Shirke 2016a] Shirke, A.N.; Basore, D.; Holton, S.; Su, A.; Baugh, E.; Butterfoss, G.L.; Makhatadze, G.; Bystroff, C.; Gross, R.A. Influence of surface charge, binding site residues and glycosylation on Thielavia terrestris cutinase biochemical characteristics (2016), Appl. Microbiol. Biotechnol., 100, 4435-4446 .
[Duan 2017] Duan, X.; Liu, Y.; You, X.; Jiang, Z.; Yang, S.; Yang, S. High-level expression and characterization of a novel cutinase from Malbranchea cinnamomea suitable for butyl butyrate production (2017), Biotechnol. Biofuels, 10, 223 .
[Xu 2015] Xu, H.; Yan, Q.; Duan, X.; Yang, S.; Jiang, Z. Characterization of an acidic cold-adapted cutinase from Thielavia terrestris and its application in flavor ester synthesis (2015), Food Chem., 188, 439-445 .
[Thumarat 2015] Thumarat, U.; Kawabata, T.; Nakajima, M.; Nakajima, H.; Sugiyama, A.; Yazaki, K.; Tada, T.; Waku, T.; Tanaka, N.; Kawai, F. Comparison of genetic structures and biochemical properties of tandem cutinase-type polyesterases from Thermobifida alba AHK119 (2015), J. Biosci. Bioeng., 120, 491-497 .
[Ahmed Al-Tammar 2016] Ahmed Al-Tammar, K.; Omar, O.; Abdul Murad, A.; Abu Bakar, F. Expression and characterization of a cutinase (AnCUT2) from Aspergillus niger (2016), Open Life Sci., 11, 29-38 .